Possible Homo sapiens genes, matched automatically to the figure's text: TLR3, 100187907, IRF3, TBK1, IRF7, MAVS, TYK2, IFNAR1, IFNAR2, JAK1, STAT2, STAT1, IRF9, IFIT1, IFNLR1, IFNGR1, IFNGR2
Possible Mus musculus genes, matched automatically to the figure's text: Tlr3, Irf3, Tbk1, Irf7, Mavs, Tyk2, Ifnar1, Ifnar2, Jak1, Stat2, Stat1, Irf9, Ifit1, Ifnlr1, Jak2, Ifngr1, Ifngr2

Caption: Schematic of the IFN response to dsRNA viruses. (A) dsRNA motifs can be recognized by retinoic acid-inducible gene-I (RIG-I) like receptors (RLRs) (RIG-I and MDA-5) in the cytoplasm or Toll-like receptor (TLR) 3 in the endosomes that trigger IFN and proinflammatory cytokine production. Activated RLR are recruited to mitochondrial antiviral signaling (MAVS) protein, which in turn recruit tumor necrosis factor receptor-associated factors (TRAF). TLR3 signals through its adaptor protein Toll/IL-1R domain-containing adaptor inducing IFN-β (TRIF) to activate TRAFs. TRAFs promote the activation of the TANK binding kinase 1 (TBK1) complex [composed of TBK1, IκB kinase ε (IKKε) and NF-κB essential modulator (NEMO)] leading to TBK1 activation that mediates phosphorylation and homodimerization of the IFN regulatory factors (IRF) 3/7. Activated IRF3/7 dimers translocate to the nucleus to trigger IFN gene transcription. TRAF activation also promote the activation of the IKK complex (composed of IKKα and β, and NEMO) that activates NF-κB and the transcription of pro-inflammatory cytokines. (B) IFNs signals through their heterodimeric surface receptors (IFNAR1 and 2 for α-IFN; IFNLR 1 and 2 for λ-IFN; and IFNGR 1 and 2 for γ-IFN) that lead to activation of intracellular Janus Kinase (JAK)/signal transducer and activator of transcription (STAT) pathways and to the transcription of IFN-stimulated genes (ISGs). Binding of α-IFN to its receptor activates the JAK kinases JAK1 and TYK2, which in turn leads to the phosphorylation of STAT1 and STAT2. Phosphorylated STAT1 and STAT2 dimerizes and binds to IRF9 to form the transcriptional factor complex IFN stimulated gene factor (ISGF) 3 that translocates to the nucleus to bind the IFN-response elements (ISRE) in ISG promoters and drive the expression of ISG products, such as protein kinase R (PKR) or interferon-induced proteins with tetratricopeptide repeats (IFIT) 1. λ-IFN signaling follows this same canonical pathway as α-IFN signaling. γ-IFN signals through its receptor by activating the JAK kinases JAK1 and JAK2 that leads to STAT1 phosphorylation and homodimerization into the transcription factor termed the gamma interferon-activated factor (GAF). GAF then binds gamma interferon-activated site (GAS) to drive the transcription of ISGs dependent on γ-IFN.
Paper: Inhibition of the IFN Response by Bluetongue Virus: The Story So Far. José Manuel Rojas, et al. Front Microbiol. 2021;12:692069. PMC8217435, F1
Pathway figure: Inhibition of the IFN Response by Bluetongue Virus: The Story So Far
